ModelSEED biochemistry: compounds

Melamine (cpd05642): formula C3H6N6, charge 0, mass 126.0; SMILES Nc1nc(N)nc(N)n1; InChIKey JDSHMPZPIAZGSV-UHFFFAOYSA-N; synonyms 2,4,6-Triamino-1,3,5-triazine; 2,4,6-triamino-1,3,5-triazin-1-ium; 2,4,6-triamino-1,3,5-triazine; cyanuramide; cyanurotriamide; cyanurotriamine; isomelamine; theoharn; KEGG C08737; MetaCyc CPD-7398; ChEBI 77798; reaction: H2O + H+ + Melamine => NH3 + Ammeline (rxn04777)
Albanol A (cpd05643): formula C34H26O8, charge 0, mass 562.0; SMILES CC1=C[C@H]2c3c(O)cc(-c4cc5ccc(O)cc5o4)cc3O[C@@]3(c4ccc(O)cc4O)Oc4cc(O)ccc4[C@H](C1)[C@@H]23; InChIKey MJJWBJFYYRAYKU-OPKNDJPNSA-N; synonyms Mulberrofuran G; KEGG C08738
alpha-Cotonefuran (cpd05644): formula C15H14O6, charge 0, mass 290.0; SMILES COc1c(O)cc2c(oc3c(OC)c(O)ccc32)c1OC; InChIKey SHQNKPHNRFEQQD-UHFFFAOYSA-N; KEGG C08739
beta-Cotonefuran (cpd05645): formula C16H16O6, charge 0, mass 304.0; SMILES COc1cc2c(oc3c(OC)c(O)ccc32)c(OC)c1OC; InChIKey NUNJCHKNADZUSZ-UHFFFAOYSA-N; KEGG C08740
Dehydrotremetone (cpd05646): formula C13H12O2, charge 0, mass 200.0; SMILES C=C(C)c1cc2cc(C(C)=O)ccc2o1; InChIKey DMYZBECNVZSNRN-UHFFFAOYSA-N; KEGG C08741
2,8-Dihydroxy-3,4,7-trimethoxydibenzofuran (cpd05647): formula C15H14O6, charge 0, mass 290.0; SMILES COc1cc2oc3c(OC)c(OC)c(O)cc3c2cc1O; InChIKey BUJOWQKLLDUNTC-UHFFFAOYSA-N; KEGG C08742
Eriobofuran (cpd05648): formula C14H12O4, charge 0, mass 244.0; SMILES COc1cc2c(oc3ccccc32)c(OC)c1O; InChIKey IPAVEOUAXMIIKX-UHFFFAOYSA-N; synonyms 2,4-Dimethoxydibenzofuran-3-ol; KEGG C08743
6-Hydroxytremetone (cpd05649): formula C13H14O3, charge 0, mass 218.0; SMILES C=C(C)[C@H]1Cc2cc(C(C)=O)c(O)cc2O1; InChIKey FHJSLVLVJPGFRY-GFCCVEGCSA-N; synonyms Dihydroeuparin; KEGG C08744
Lithospermic acid (cpd05650): formula C27H20O12, charge -2, mass 536.0; SMILES O=C(/C=C/c1ccc(O)c2c1C(C(=O)[O-])C(c1ccc(O)c(O)c1)O2)O[C@H](Cc1ccc(O)c(O)c1)C(=O)[O-]; InChIKey UJZQBMQZMKFSRV-UJVFRBSWSA-L; KEGG C08745
Ailanthinone (cpd05651): formula C25H34O9, charge 0, mass 478.0; SMILES CCC(C)C(=O)O[C@H]1C(=O)O[C@@H]2C[C@H]3C(C)=CC(=O)[C@@H](O)[C@]3(C)[C@H]3[C@@]4(O)OC[C@]32[C@@H]1[C@@H](C)[C@H]4O; InChIKey GCIFFNDSOLTCAI-FPUKFSPFSA-N; KEGG C08746
Ailanthone (cpd05652): formula C20H24O7, charge 0, mass 376.0; SMILES C=C1[C@@H](O)[C@]2(O)OC[C@]34[C@H]2[C@@]2(C)[C@H](O)C(=O)C=C(C)[C@@H]2C[C@H]3OC(=O)C[C@@H]14; InChIKey WBBVXGHSWZIJST-RLQYZCPESA-N; KEGG C08747
Azadirachtin (cpd05653): formula C35H44O16, charge 0, mass 720.0; SMILES C/C=C(\C)C(=O)O[C@H]1C[C@@H](OC(C)=O)[C@@]2(C(=O)OC)CO[C@H]3[C@@H](O)[C@@](C)([C@]45O[C@@]4(C)[C@H]4C[C@@H]5O[C@@H]5OC=C[C@@]54O)[C@H]4[C@]1(CO[C@]4(O)C(=O)OC)[C@@H]32; InChIKey FTNJWQUOZFUQQJ-NDAWSKJSSA-N; synonyms Azadirachtin A; KEGG C08748; reaction: Euphol => Azadirachtin (rxn11888)
Bruceantin (cpd05654): formula C28H36O11, charge 0, mass 547.0; SMILES COC(=O)[C@@]12OC[C@]34[C@H]([C@@H](O)[C@@H]1O)[C@@]1(C)CC(=O)C(O)=C(C)[C@@H]1C[C@H]3OC(=O)[C@H](OC(=O)/C=C(\C)C(C)C)[C@@H]24; InChIKey IRQXZTBHNKVIRL-GOTQHHPNSA-N; KEGG C08749
Bruceantinol (cpd05655): formula C30H38O13, charge 0, mass 605.0; SMILES COC(=O)[C@@]12OC[C@]34[C@H]([C@@H](O)[C@@H]1O)[C@@]1(C)CC(=O)C(O)=C(C)[C@@H]1C[C@H]3OC(=O)[C@H](OC(=O)/C=C(\C)C(C)(C)OC(C)=O)[C@@H]24; InChIKey SREUSBYRKOPNJK-AJPRWBMOSA-N; KEGG C08750
Bruceine B (cpd05656): formula C23H28O11, charge 0, mass 479.0; SMILES COC(=O)[C@@]12OC[C@]34[C@H]([C@@H](O)[C@@H]1O)[C@@]1(C)CC(=O)C(O)=C(C)[C@@H]1C[C@H]3OC(=O)[C@H](OC(C)=O)[C@@H]24; InChIKey YDWODLQEUPYKGJ-LZFWDZGBSA-N; KEGG C08751
Bruceine D (cpd05657): formula C20H26O9, charge 0, mass 410.0; SMILES CC1=CC(=O)[C@@H](O)[C@]2(C)[C@H]3[C@@H](O)[C@H](O)[C@@]4(C)OC[C@@]35[C@@H](C[C@@H]12)OC(=O)[C@H](O)[C@]54O; InChIKey JBDMZGKDLMGOFR-KQSRGDCESA-N; KEGG C08752
Bruceoside A (cpd05658): formula C32H42O16, charge 0, mass 682.0; SMILES COC(=O)[C@@]12OC[C@]34[C@H]([C@@H](O)[C@@H]1O)[C@@]1(C)C=C(O[C@@H]5O[C@H](CO)[C@@H](O)[C@H](O)[C@H]5O)C(=O)[C@@H](C)[C@@H]1C[C@H]3OC(=O)[C@H](OC(=O)C=C(C)C)[C@@H]24; InChIKey AKSGLPBROCFVSE-TUHDNREHSA-N; KEGG C08753
Brusatol (cpd05659): formula C26H32O11, charge 0, mass 519.0; SMILES COC(=O)[C@@]12OC[C@]34[C@H]([C@@H](O)[C@@H]1O)[C@@]1(C)CC(=O)C(O)=C(C)[C@@H]1C[C@H]3OC(=O)[C@H](OC(=O)C=C(C)C)[C@@H]24; InChIKey ZZZYHIMVKOHVIH-VILODJCFSA-N; KEGG C08754
Castelanone (cpd05660): formula C25H34O9, charge 0, mass 478.0; SMILES CC1=CC(=O)[C@@H](O)[C@]2(C)[C@H]3[C@@]4(O)OC[C@]35[C@H]([C@@H](C)[C@H]4O)[C@@H](OC(=O)CC(C)C)C(=O)O[C@@H]5C[C@@H]12; InChIKey XYGCQTNZODZWCL-RWTXECNMSA-N; KEGG C08755
Chaparrin (cpd05661): formula C20H28O7, charge 0, mass 380.0; SMILES CC1=C[C@H](O)[C@@H](O)[C@]2(C)[C@H]3[C@@]4(O)OC[C@@]35[C@@H](C[C@@H]12)OC(=O)C[C@H]5[C@@H](C)[C@H]4O; InChIKey SYRCAVSNPCUQCQ-ZKNGBWAJSA-N; KEGG C08756
Chaparrinone (cpd05662): formula C20H26O7, charge 0, mass 378.0; SMILES CC1=CC(=O)[C@@H](O)[C@]2(C)[C@H]3[C@@]4(O)OC[C@@]35[C@@H](C[C@@H]12)OC(=O)C[C@H]5[C@@H](C)[C@H]4O; InChIKey VLYMLZRDCSQUQF-RZUZYEBMSA-N; KEGG C08757
Chaparrolide (cpd05663): formula C20H30O6, charge 0, mass 366.0; SMILES C[C@H]1[C@H](O)C(=O)[C@@H]2[C@@]3(C)[C@H](O)[C@@H](O)C[C@@H](C)[C@@H]3C[C@H]3OC(=O)C[C@@H]1[C@@]23C; InChIKey KBORUIMKALHADL-DXKQOFSOSA-N; KEGG C08758
Eurycomalactone (cpd05664): formula C19H24O6, charge 0, mass 348.0; SMILES CC1=CC(=O)[C@@H](O)[C@@]2(C)[C@H]1CC(=O)[C@@]1(C)[C@H]3C(=O)O[C@H]([C@@H]3C)[C@H](O)[C@@H]12; InChIKey OGHYZHNTIINXEO-MGBQOKOWSA-N; KEGG C08759
Glaucarubin (cpd05665): formula C25H36O10, charge 0, mass 496.0; SMILES CCC(C)(O)C(=O)O[C@H]1C(=O)O[C@@H]2C[C@H]3C(C)=C[C@H](O)[C@@H](O)[C@]3(C)[C@H]3[C@@]4(O)OC[C@]32[C@@H]1[C@@H](C)[C@H]4O; InChIKey LZKVXMYVBSNXER-YZPKDWIXSA-N; KEGG C08760
6-Methoxy-alpha-pyrufuran (cpd05666): formula C16H16O6, charge 0, mass 304.0; SMILES COc1c(O)c(OC)c2c(oc3c(OC)cccc32)c1OC; InChIKey ZUMWPOBUQWYISM-UHFFFAOYSA-N; KEGG C08761
6-O-Methyleuparin (cpd05667): formula C14H14O3, charge 0, mass 230.0; SMILES C=C(C)c1cc2cc(C(C)=O)c(OC)cc2o1; InChIKey XFSSPJGVPRWHLS-UHFFFAOYSA-N; synonyms 1-(6-Methoxy-2-prop-1-en-2-yl-1-benzofuran-5-yl)ethanone; KEGG C08762
Glaucarubinone (cpd05668): formula C25H34O10, charge 0, mass 494.0; SMILES CCC(C)(O)C(=O)O[C@H]1C(=O)O[C@@H]2C[C@H]3C(C)=CC(=O)[C@@H](O)[C@]3(C)[C@H]3[C@@]4(O)OC[C@]32[C@@H]1[C@@H](C)[C@H]4O; InChIKey WRBGCYVAJRRQKP-STDAJNJZSA-N; KEGG C08763
Glaucarubolone (cpd05669): formula C20H26O8, charge 0, mass 394.0; SMILES CC1=CC(=O)[C@@H](O)[C@]2(C)[C@H]3[C@@]4(O)OC[C@]35[C@H]([C@@H](C)[C@H]4O)[C@@H](O)C(=O)O[C@@H]5C[C@@H]12; InChIKey FJHVIRYYVWNHSM-FOSMHHDRSA-N; KEGG C08764
Glycinoeclepin A (cpd05670): formula C25H32O7, charge -2, mass 430.0; SMILES C[C@H](CC(=O)[O-])[C@]1(C)CC=C2C(C(=O)[O-])=C(C[C@]34CC[C@H](O3)C(C)(C)C4=O)C[C@@H](O)[C@]21C; InChIKey XOLYVYHBERHQBZ-FMNVCWJRSA-L; KEGG C08765
Harrisonin (cpd05671): formula C27H32O10, charge 0, mass 516.0; SMILES COC(=O)/C=C\[C@]1(C)[C@H]2CC[C@@]3(C)[C@H](c4ccoc4)OC(=O)[C@H]4O[C@]43[C@]2(C)[C@]2(O)OC(C)(C)C(=O)[C@@]21O; InChIKey DYNIRWNERRSOEV-HPGFDZHLSA-N; KEGG C08766
12alpha-Hydroxyamoorstatin (cpd05672): formula C28H36O10, charge 0, mass 532.0; SMILES CC(=O)O[C@@H]1C[C@H](O)[C@@]23COC(O)[C@]1(C)[C@@H]2C[C@@H](O)[C@]1(C)[C@@H]3C(=O)[C@H](O)[C@@]2(C)[C@H](c3ccoc3)C[C@H]3O[C@]321; InChIKey PUNWVWPDKCBXSA-RMOQNIQOSA-N; KEGG C08767
Ichangin (cpd05673): formula C26H32O9, charge 0, mass 488.0; SMILES CC(C)(O)[C@@H]1CC(=O)[C@]2(C)[C@H](CC[C@@]3(C)[C@H](c4ccoc4)OC(=O)[C@H]4O[C@]432)[C@]12COC(=O)C[C@@H]2O; InChIKey GNNAZOFNKOMONV-MSGMIQHVSA-N; KEGG C08768
Isobrucein A (cpd05674): formula C26H34O11, charge 0, mass 522.0; SMILES COC(=O)[C@@]12OC[C@]34[C@H]([C@@H](O)[C@@H]1O)[C@@]1(C)[C@H](O)C(=O)C=C(C)[C@@H]1C[C@H]3OC(=O)[C@H](OC(=O)CC(C)C)[C@@H]24; InChIKey NTBOLWMPXFGUHO-FTSLJJEMSA-N; KEGG C08769
Isobrucein B (cpd05675): formula C23H28O11, charge 0, mass 480.0; SMILES COC(=O)[C@@]12OC[C@]34[C@H]([C@@H](O)[C@@H]1O)[C@@]1(C)[C@H](O)C(=O)C=C(C)[C@@H]1C[C@H]3OC(=O)[C@H](OC(C)=O)[C@@H]24; InChIKey WAYNIXHIORQRDI-RWLFMTGCSA-N; KEGG C08770
Neoquassin (cpd05676): formula C22H30O6, charge 0, mass 390.0; SMILES COC1=C[C@@H](C)[C@@H]2C[C@H]3OC(O)C[C@H]4C(C)=C(OC)C(=O)[C@H]([C@@]2(C)C1=O)[C@@]34C; InChIKey BDQNCUODBJZKIY-NUPPOKJBSA-N; KEGG C08771
Nigakihemiacetal A (cpd05677): formula C22H34O7, charge 0, mass 410.0; SMILES COC1=C[C@@H](C)[C@@H]2C[C@H]3OC(O)C[C@H]4[C@](C)(O)[C@H](OC)[C@@H](O)[C@H]([C@@]2(C)C1=O)[C@@]34C; InChIKey POGHHDUAPIJTLG-XWNOXRIFSA-N; KEGG C08772
Nomilin (cpd05678): formula C28H34O9, charge 0, mass 514.0; SMILES CC(=O)O[C@H]1CC(=O)OC(C)(C)[C@@H]2CC(=O)[C@]3(C)[C@H](CC[C@@]4(C)[C@H](c5ccoc5)OC(=O)[C@H]5O[C@]543)[C@@]12C; InChIKey KPDOJFFZKAUIOE-WNGDLQANSA-N; KEGG C08773
(Z)-2-Decene-4,6,8-triynoic acid methylester (cpd05679): formula C11H8O2, charge 0, mass 172.0; SMILES CC#CC#CC#C/C=C\C(=O)OC; InChIKey LBAVIXQTLKRIGP-KTKRTIGZSA-N; KEGG C08774
Obacunone (cpd05680): formula C26H30O7, charge 0, mass 454.0; SMILES CC1(C)OC(=O)C=C[C@]2(C)[C@H]3CC[C@@]4(C)[C@H](c5ccoc5)OC(=O)[C@H]5O[C@]54[C@]3(C)C(=O)C[C@@H]12; InChIKey MAYJEFRPIKEYBL-OASIGRBWSA-N; KEGG C08775
Picrasin C (cpd05681): formula C23H34O7, charge 0, mass 422.0; SMILES CO[C@H]1[C@H](C)[C@@H]2CC(=O)O[C@@H]3C[C@H]4[C@H](C)C[C@H](O)C(=O)[C@]4(C)[C@@H]([C@@H]1OC(C)=O)[C@@]32C; InChIKey XTAVFXFXCFHNNF-SEMNJSAISA-N; synonyms Nigakilactone J; Quassin; KEGG C08776
Quassimarin (cpd05682): formula C27H36O11, charge 0, mass 522.0; SMILES CCC(C)(OC(C)=O)C(=O)O[C@H]1C(=O)O[C@@H]2C[C@H]3C(C)=CC(=O)[C@@H](O)[C@]3(C)[C@H]3[C@@H](O)[C@H](O)[C@@]4(C)OC[C@]32[C@@H]14; InChIKey FXMIXHYJCNZLFE-ACBKHETBSA-N; KEGG C08777
Quassin (cpd05683): formula C22H28O6, charge 0, mass 388.0; SMILES COC1=C[C@@H](C)[C@@H]2C[C@H]3OC(=O)C[C@H]4C(C)=C(OC)C(=O)[C@H]([C@@]2(C)C1=O)[C@@]34C; InChIKey IOSXSVZRTUWBHC-LBTVDEKVSA-N; synonyms Nigakilactone D; KEGG C08778
Rutaevin (cpd05684): formula C26H30O9, charge 0, mass 486.0; SMILES CC1(C)O[C@H]2CC(=O)OC[C@]23[C@H]2CC[C@@]4(C)[C@H](c5ccoc5)OC(=O)[C@H]5O[C@]54[C@]2(C)[C@@H](O)C(=O)[C@@H]13; InChIKey YZMKFMIZNSOPSN-XGTMLCIVSA-N; KEGG C08779
Salannin (cpd05685): formula C34H44O9, charge 0, mass 596.0; SMILES C/C=C(\C)C(=O)O[C@H]1C[C@@H](OC(C)=O)[C@@]2(C)CO[C@H]3[C@H]4O[C@@H]5C[C@@H](c6ccoc6)C(C)=C5[C@@]4(C)[C@@H](CC(=O)OC)[C@]1(C)[C@@H]32; InChIKey CJHBVBNPNXOWBA-HLIKQWNHSA-N; KEGG C08780
Samaderin A (cpd05686): formula C18H18O6, charge 0, mass 330.0; SMILES CC1=CC(=O)[C@@]2(C)C1=CC(=O)[C@@]13CO[C@]4(C)[C@@H](OC(=O)[C@@H]41)[C@H](O)[C@H]23; InChIKey BHRGGWSNTHQGED-QNHMRRABSA-N; KEGG C08781
Sergeolide (cpd05687): formula C25H28O11, charge 0, mass 504.0; SMILES COC(=O)[C@@]12OC[C@]34[C@H]([C@@H](O)[C@@H]1O)[C@@]1(C)C=C5OC(=O)C=C5[C@@H](C)[C@@H]1C[C@H]3OC(=O)[C@H](OC(C)=O)[C@@H]24; InChIKey ZZKFDOQILIXHHH-OKNMSMBGSA-N; KEGG C08782
Simalikilactone D (cpd05688): formula C25H34O9, charge 0, mass 478.0; SMILES CC[C@@H](C)C(=O)O[C@H]1C(=O)O[C@@H]2C[C@H]3C(C)=CC(=O)[C@@H](O)[C@]3(C)[C@H]3[C@@H](O)[C@H](O)[C@@]4(C)OC[C@]32[C@@H]14; InChIKey OKIKYYZNNZCZRX-UWGUCYGSSA-N; KEGG C08783
Soularubinone (cpd05689): formula C25H34O10, charge 0, mass 494.0; SMILES CC1=CC(=O)[C@@H](O)[C@]2(C)[C@H]3[C@@]4(O)OC[C@]35[C@H]([C@@H](C)[C@H]4O)[C@@H](OC(=O)CC(C)(C)O)C(=O)O[C@@H]5C[C@@H]12; InChIKey BASHMUPTLJHSQJ-ZGXGNEARSA-N; KEGG C08784
Toonacilin (cpd05690): formula C31H38O9, charge 0, mass 554.0; SMILES C=C1[C@@H]([C@@]2(C)C=CC(=O)C(C)(C)[C@@H]2CC(=O)OC)[C@H](OC(C)=O)[C@H](OC(C)=O)[C@@]2(C)[C@H](c3ccoc3)C[C@H]3O[C@]132; InChIKey RRBQYKQIAKFGIS-AMVRVENBSA-N; KEGG C08785
Trichilin A (cpd05691): formula C35H46O13, charge 0, mass 674.0; SMILES CC[C@@H](C)C(=O)OC1OC[C@@]23[C@H]4C(=O)[C@@H](O)[C@@]5(C)[C@H](c6ccoc6)C[C@H]6O[C@]65[C@]4(C)[C@H](O)C[C@H]2[C@]1(C)[C@H](OC(C)=O)[C@H](OC(C)=O)[C@@H]3O; InChIKey AYBKFVIPPCLFDH-KPZLONJUSA-N; KEGG C08786
Undulatone (cpd05692): formula C27H34O11, charge 0, mass 534.0; SMILES C/C=C(\C)C(=O)O[C@@H]1[C@H]2C(C)=CC(=O)[C@@H](O)[C@]2(C)[C@H]2[C@@]3(O)OC[C@]24[C@H]([C@@H](C)[C@H]3O)[C@@H](OC(C)=O)C(=O)O[C@H]14; InChIKey VKCVPDRXEYKUOZ-ZZWVBLAUSA-N; KEGG C08787